Regulated operon: sspG-yurS
Species: Bacillus subtilis 168
Database: DBTBS 4.1

Genes
Genes Synonyms Direction Genome position Function COG ID
sspG
+ 3354066..3354212

 
yurS
+ 3354212..3354487

 

Operon evidence: primer extension analysis of the downstream yurS gene; genes further downstream are on the opposite strand
Reference: Bagyan I, et al. (1998)

Promoters

Binding factor Regulation Location Absolute position Binding seq.(cis-element) Experimental evidence
GerE Positive -99:-68 3353944..3353975 TTACCAAATCAAATGCTTTCCTTCGACCTTTT Bagyan I, et al. (1998): DB RG
GerE Positive -63:-31 3353980..3354012 TAATGTGGAAAAACCGCGAAGTTCGTCCAATCT Bagyan I, et al. (1998): DB RG
SigK Promoter -40:+3 3354003..3354045 CGTCCAATCTCTTTACTCTCCTATCGAATATCCTGTCACTATC Bagyan I, et al. (1998): PE RG DB

Terminator

Terminator sequence Absolute position Position from stop codon Free energy [kcal/mol] Downstream of
AAAAACCGCGGCCCCTCGGCCAGCGGTTTTTCTTCTGCATA
     >>>>>>>>    <<<<<<<<<
3354492..3354512
5..25
-15.2
yurS
